MNXR96158: Beta-1,3-galactosyltransferase 4

Reaction: UDP (MNXM1102128) + Gibberellin A1(1-) (MNXM731929) = UDP-alpha-D-galactose (MNXM1104754) + GA2 (MNXM730801)
Not balanced or not checked.
Compounds:
- UDP (MNXM1102128; chebi:58223), C9H11N2O12P2, charge -3, SMILES O=C1C=CN([C@@H]2O[C@H](COP(=O)([O-])OP(=O)([O-])[O-])[C@@H](O)[C@H]2O)C(=O)N1
- Gibberellin A1(1-) (MNXM731929; biggM:ga1_cho)
- UDP-alpha-D-galactose (MNXM1104754; chebi:66914), C15H22N2O17P2, charge -2, SMILES O=C1C=CN([C@@H]2O[C@H](COP(=O)([O-])OP(=O)([O-])O[C@H]3O[C@H](CO)[C@H](O)[C@H](O)[C@H]3O)[C@@H](O)[C@H]2O)C(=O)N1
- GA2 (MNXM730801; biggM:ga2_cho)

The same reaction in each source database:
- BiGG B3GALT41g_cho (Beta-1,3-galactosyltransferase 4): H+ + UDP C9H11N2O12P2 + Gibberellin A1(1-) = UDPgalactose + GA2
